LEGNAIOLI_ABA_TOC1-2_MISS-EXPRESSED
Arabidopsis thaliana, PlantGSEA

ABA-related genes miss-expressed in toc1-2 (Table S3 PubmedID:19816401)

Collection: Literature

Genes (87):
- ABA1 (zeaxanthin epoxidase (ZEP) (ABA1))
- ABCF5 (general control non-repressible 5)
- ABCI8 (ATP binding cassette protein 1)
- ACR9 (ACT domain-containing protein)
- AIRP2 (RING/U-box superfamily protein)
- AT1G07700 (Thioredoxin superfamily protein)
- AT1G13340 (Regulator of Vps4 activity in the MVB pathway protein)
- AT1G21670 (DPP6 amino-terminal domain protein)
- AT1G25230 (Calcineurin-like metallo-phosphoesterase superfamily protein)
- AT1G26380 (FAD-binding Berberine family protein)
- AT1G30260 (galactosyltransferase family protein)
- AT1G56060 (cysteine-rich/transmembrane domain protein B)
- AT1G73600 (S-adenosyl-L-methionine-dependent methyltransferases superfamily protein)
- AT1G80130 (Tetratricopeptide repeat (TPR)-like superfamily protein)
- AT2G16005 (MD-2-related lipid recognition domain-containing protein)
- AT2G20670 (sugar phosphate exchanger, putative (DUF506))
- AT2G21820 (seed maturation protein)
- AT2G22420 (Peroxidase superfamily protein)
- AT2G28780 (P-hydroxybenzoic acid efflux pump subunit)
- AT2G34610 (cotton fiber protein)
- AT3G01060 (lysine-tRNA ligase)
- AT3G13950 (ankyrin)
- AT3G15670 (Late embryogenesis abundant protein (LEA) family protein)
- AT3G18250 (Putative membrane lipoprotein)
- AT3G48510 (AtIII18x5-like protein)
- AT3G53040 (late embryogenesis abundant protein, putative / LEA protein)
- AT3G61160 (Protein kinase superfamily protein)
- AT4G12290 (Copper amine oxidase family protein)
- AT4G12490 (Bifunctional inhibitor/lipid-transfer protein/seed storage 2S albumin superfamily protein)
- AT4G13010 (Oxidoreductase, zinc-binding dehydrogenase family protein)
- AT4G24110 (NADP-specific glutamate dehydrogenase)
- AT4G24380 (dihydrofolate reductase)
- AT4G25580 (CAP160 protein)
- AT4G34150 (Calcium-dependent lipid-binding (CaLB domain) family protein)
- AT5G06980 (uncharacterized protein)
- AT5G11070 (uncharacterized protein)
- AT5G22460 (alpha/beta-Hydrolases superfamily protein)
- AT5G43570 (Serine protease inhibitor, potato inhibitor I-type family protein)
- AT5G45310 (coiled-coil protein)
- AT5G45690 (histone acetyltransferase (DUF1264))
- AT5G48540 (receptor-like protein kinase-related family protein)
- AT5G57655 (xylose isomerase family protein)
- AT5G64120 (Peroxidase superfamily protein)
- AZI1 (azelaic acid induced 1)
- BBX16 (B-box type zinc finger protein with CCT domain-containing protein)
- BBX28 (B-box type zinc finger family protein)
- BBX8 (B-box type zinc finger protein with CCT domain-containing protein)
- BOA (Homeodomain-like superfamily protein)
- C/VIF1 (cell wall / vacuolar inhibitor of fructosidase 1)
- CCA1 (circadian clock associated 1)
- CNGC12 (cyclic nucleotide-gated channel 12)
- COL9 (CONSTANS-like 9)
- COR15A (cold-regulated 15a)
- CYP82C4 (cytochrome P450, family 82, subfamily C, polypeptide 4)
- E12A11 (PEBP (phosphatidylethanolamine-binding protein) family protein)
- EARLI1 (Bifunctional inhibitor/lipid-transfer protein/seed storage 2S albumin superfamily protein)
- FLOT1 (SPFH/Band 7/PHB domain-containing membrane-associated protein family)
- GASA3 (GAST1 protein homolog 3)
- GATA17 (GATA transcription factor 17)
- GATA4 (GATA transcription factor 4)
- GBSS1 (UDP-Glycosyltransferase superfamily protein)
- GEA6 (Stress induced protein)
- GSTU10 (glutathione S-transferase TAU 10)
- GUN5 (magnesium-chelatase subunit chlH, chloroplast, putative / Mg-protoporphyrin IX chelatase, putative (CHLH))
- HIS1-3 (histone H1-3)
- JAC1 (J-domain protein required for chloroplast accumulation response 1)
- LHCB2.2 (photosystem II light harvesting complex protein 2.2)
- LHCB2.3 (photosystem II light harvesting complex protein 2.3)
- LHCB3 (light-harvesting chlorophyll B-binding protein 3)
- LOG2 (RING/U-box superfamily protein)
- MES10 (methylesterase)
- MYB121 (myb domain protein 121)
- NATA1 (Acyl-CoA N-acyltransferases (NAT) superfamily protein)
- NF-YB2 (nuclear factor Y, subunit B2)
- OPCL1 (OPC-8:0 CoA ligase1)
- OZF1 (CCCH-type zinc finger family protein)
- PAP85 (cupin family protein)
- PHT4;1 (phosphate transporter 4;1)
- PRR9 (pseudo-response regulator 9)
- RVE2 (Homeodomain-like superfamily protein)
- STO (B-box zinc finger family protein)
- SULTR3;1 (sulfate transporter 3;1)
- SYP23 (syntaxin of plants 23)
- UMAMIT14 (nodulin MtN21 /EamA-like transporter family protein)
- UMAMIT17 (nodulin MtN21 /EamA-like transporter family protein)
- XBAT34 (uncharacterized protein)
- ZFP4 (zinc finger protein 4)
